# The Strapped Calix[4]Pyrrole (SC4P) Family (TC 2.B.59)

Transporter Classification Database family. Class 2: Electrochemical Potential-driven Transporters; subclass 2.B: Nonribosomally synthesized porters.

The Strapped Calix[4]Pyrrole (SC4P) Family

Fluoride can be a substrate of synthetic anion transporters (see TC Families 2.B.57, 2.B.58 and this family). Clarke et al. 2016 reported the direct measurement of fluoride transport across lipid bilayers facilitated by a series of strapped calix[4]pyrroles and showed that these compounds facilitate transport via an electrogenic mechanism (determined using valinomycin and monensin coupled transport assays and an additional osmotic response assay). An HPTS transport assay was used to quantify this electrogenic process and assess the interference of naturally occurring fatty acids with the transport process and Cl- over H+/OH- transport selectivity (Clarke et al. 2016).

A calix[4]pyrrole with a bisurea strap that functions as a receptor and transporter for H2PO4-, relying on the formation of eight hydrogen bonds and efficient encapsulation of the anion has been described (Cataldo et al. 2023). Using a phosphate-sensitive lanthanide probe and 31P NMR spectroscopy, they demonstrated that this receptor can transport phosphate into vesicles by H2PO4-/Cl- antiport, H2PO4- uniport, and Cs+/H2PO4-/ symport mechanisms.

The structures of strapped calix[4]pyrroles 22–26 (Davis et al. 2020).